Riboflavin biosynthesis in Synechococcus sp. (strain ATCC 27144 / PCC 6301 / SAUG 1402/1) (Anacystis nidulans)

Class: Cofactor biosynthesis

Sub-pathway: riboflavin from 2-hydroxy-3-oxobutyl phosphate and 5-amino-6-(D-ribitylamino)uracil
Step 1 of 2: 6,7-dimethyl-8-ribityllumazine synthase, gene ribH (syc1854_d), UniProt Q5N0X6, EC 2.5.1.78
  (2S)-2-hydroxy-3-oxobutyl phosphate + 5-amino-6-(D-ribitylamino)uracil = 6,7-dimethyl-8-(1-D-ribityl)lumazine + phosphate + 2 H2O + H(+) [RHEA:26152]
  Evidence for the pathway: by sequence model
